MetaCyc pathway: siroheme amide biosynthesis

2 reactions in ModelSEED biochemistry, ordered through shared intermediates.

1. rxn24695 | RXN-8212.c | H2O + ATP + L-Glutamine + Sirohydrochlorin <=> ADP + Phosphate + L-Glutamate + H+ + siroamide | EC 6.3.5.M1
2. rxn24696 | RXN-8213.c | Fe+2 + siroamide <=> 2 H+ + siroheme amide | EC 4.99.1.M1

Classes: Porphyrin Compound Biosynthesis; Cofactor, Prosthetic Group, Electron Carrier, and Vitamin Biosynthesis